One subsystem of OptFlux repository model iCyj826, a genome-scale metabolic model of an organism that the file does not name: 1 reaction and 10 genes.
The model file names no subsystems; reactions are grouped by the subsystem or pathway that their identifiers have in BiGG, VMH, KEGG or MetaCyc, so a group may be only a fragment of its pathway.

1. fatty-acid--CoA ligase (octanoate), peroxisomal, EC 6.2.1.3
   H+ + ATP + CoA + octanoate → PPi + AMP + Octanoyl-CoA  (cytosol)
   Genes: Cyan7822_0163 or Cyan7822_4842 or Cyan7822_5813 or Cyan7822_5861 or Cyan7822_5887 or Cyan7822_5889 or Cyan7822_5976 or Cyan7822_5977 or Cyan7822_5978 or Cyan7822_5886

Genes: Cyan7822_0163, Cyan7822_4842, Cyan7822_5813, Cyan7822_5861, Cyan7822_5887, Cyan7822_5889, Cyan7822_5976, Cyan7822_5977, Cyan7822_5978, Cyan7822_5886

Subsystem: octane oxidation